Organism: Shigella boydii serotype 18 (strain CDC 3083-94 / BS512)

Member: Glutarate 2-hydroxylase, gene glaH (SbBS512_E3222), UniProt B2U084, EC 1.14.11.64
  glutarate + 2-oxoglutarate + O2 => (S)-2-hydroxyglutarate + succinate + CO2 [RHEA:13821]
  Cofactors: Fe(2+)
  Evidence for the pathway: by sequence model

Pathway: Amino-acid degradation in Shigella boydii serotype 18 (strain CDC 3083-94 / BS512).
